Candidate Homo sapiens genes, from OCR of the figure and alias matching: STEAP1, DMRT1, SLC11A2, CHMP2B, SLC40A1, FURIN, APP

Caption: Relationship between iron and Alzheimer’s disease/Parkinson’s disease. Fe3+ can be absorbed and utilized by astrocytes, neurons, oligodendrocytes, and microglia in the brain. When the iron-related proteins change in neurons, the iron homeostasis is disturbed, leading to neurodegenerative diseases. Upregulation of some iron-storage proteins such as lactoferrin and transferrin increased expression of DMT1 in dopamine neurons. Both ceruloplasmin dysfunction and a decreased level of neuromelanin can cause an accelerated onset of Parkinson’s disease. Alzheimer’s disease is characterized by the formation of Aβ plaques and NFTs in the brain. The increase of intracellular iron level promotes β-secretase and γ-secretase activities to enhance the amyloid production pathway, and finally causes Aβ aggregation around microglia. In addition, iron also binds to tau, affecting its phosphorylation and inducing hyperphosphorylated tau tangles in neurons. Aβ aggregation and neurofibrillary tangles together lead to the occurrence of AD. Apo-Tf, Apo-transferrin; Holo-Tf, Holo-transferrin; BVECs, brain vascular endothelial cells; DMT1, Divalent metal-ion transporter 1; NFTs, Neurofibrillary tangles.
Paper: Iron Metabolism in Aging and Age-Related Diseases. Yao Tian, et al. Int J Mol Sci. 2022 Apr;23(7):3612. PMC8998315, F3
Pathway figure: Iron Metabolism in Aging and Age-Related Diseases
